PMT5-PMT2 dolichyl-phosphate-mannose-protein mannosyltransferase complex
Organism: Saccharomyces cerevisiae S288C
Complex Portal accession: CPX-3038
Assembly: Heterodimer

Initiates protein O-mannosylation by catalyzing the transfer of a mannosyl residue from dolichol-phosphate-beta-D-Mannose to Ser and Thr residues of proteins in an alpha-D-mannosidic linkage. Some proteins with moderate Ser/Thr content are O-mannosylated when they are not properly folded. In the endoplasmic reticulum this removes them from folding cycles by reducing engagement with the KAR2 chaperone (P164740). O-mannosyl glycans are important for the stability, localization and/or function of various secretory and membrane proteins and hence cell wall integrity. Acts on both soluble and membrane proteins.

Properties: Endoplasmic reticulum membrane glycoproteins comprising seven transmembrane spanning domains. An Asp-Glu motif in the hydrophilic loop between transmembrane domain 1 and 2 is required for dimerization.

Gene Ontology: endoplasmic reticulum membrane (GO:0005789); dolichyl-phosphate-mannose-protein mannosyltransferase Pmt5p-Pmt2p dimer complex (GO:0097584); dolichyl-phosphate-mannose-protein mannosyltransferase activity (GO:0004169); fungal-type cell wall biogenesis (GO:0009272); protein O-linked mannosylation (GO:0035269); regulation of endoplasmic reticulum unfolded protein response (GO:1900101)

Components:
1. PMT2 (Dolichyl-phosphate-mannose--protein mannosyltransferase 2, UniProt P31382), 1 copy
2. PMT5 (Dolichyl-phosphate-mannose--protein mannosyltransferase 5, UniProt P52867), 1 copy

EC: 2.4.1.109
Evidence: physical interaction evidence used in manual assertion (ECO:0000353); intact:EBI-9301970
References: PMID 23434682